# N-acetyllactosaminide 3-alpha-galactosyltransferase
KEGG ortholog K00743
Symbol: GGTA1
EC: 2.4.1.87

[Reactions catalysed]
  UDP-D-galactose + Paragloboside <=> UDP + IV3Gala-nLc4-Cer (R05978)
  N-Acetyllactosamine + UDP-D-galactose <=> Linear B type 2 trisaccharide + UDP (R06145)
  UDP-D-galactose + Lc4Cer <=> UDP + G00038 (R06169)

[Pathways]
  Glycosphingolipid biosynthesis - lacto and neolacto series (map00601)
  Metabolic pathways (map01100)

[Functional classification]
  KEGG Orthology (KO) > Brite Hierarchies > Protein families: metabolism > Glycosyltransferases
  Enzymes > 2. Transferases > 2.4  Glycosyltransferases > 2.4.1  Hexosyltransferases > 2.4.1.87  N-acetyllactosaminide 3-alpha-galactosyltransferase
  Glycosyltransferases > Glycan extension > ABO blood group
  Glycosyltransferase reactions [br08203.html] > Galactosyltransferase reactions

[Genes in model organisms]
  Mus musculus (house mouse): Ggta1
  Rattus norvegicus (rat): Ggta1

[Cross-references]
  GO: 0003946
  CAZy: GT6

[References]
  Larsen RD et al. Isolation of a cDNA encoding a murine UDPgalactose:beta-D-galactosyl- 1,4-N-acetyl-D-glucosaminide alpha-1,3-galactosyltransferase: expression cloning  by gene transfer. Proc Natl Acad Sci U S A 86:8227-31 (1989) PMID:2510162
